Mass Homozygotes Accumulation in the NCI-60 Cancer Cell Lines As Compared to HapMap Trios, and Relation to Fragile Site Location
Mass Homozygotes Accumulation in the NCI-60 Cancer Cell Lines As Compared to HapMap Trios, and Relation to Fragile Site Location. Xiaoyang Ruan, et al. PLoS One. 2012;7(2):e31628. PMC3276511, F2

Pathway analysis on SNPs with top ROHF difference between adult and young subgroups show the involvement of chemotaxis process. Red solid circles show genes covering SNPs with top change (see statistics section for details).

Automatic matches of the figure's words to Homo sapiens gene names (unchecked): CCL20, CCL15, CCL18, CCL13, CCL22, SLIT2, ROBO2, ROBO1, CCR3, CCL8, XCL2, PF4, CCL17, CCL28, CCL3L1, SYK, CCL23, SAA2, CXCL16, FGF2, CCL7, CCR1, CD4, CXCR3, CCR2, CKLF, CCL21, CCR4, ITGB2, CCL16, CXCL13, CX3CR1, CCL2, CCL27, CCR10, CCR8, PLAUR, NCAM1, LCK, RAC1, CTNNB1, CCR7, CCR6, MAPK1, FYN, ROBO3, RALBP1, CD44, CCR9, PLAU, CAT, DOCK2, ENPP2, PLD1, IL16, LECT2, RALA, HRAS, PTAFR
